Organism: Bos taurus
Type: enzyme
General function: Cell cycle control, cell division, chromosome partitioning

## Associated metabolites
Zinc

Protein: CIT protein (gene CIT, UniProt A7YVE7, BMDBP02440)